Data on one enzyme class from the literature (BRENDA) (part 3 of 4)
Function in Mus musculus: malfunction (role of extracellular superoxide dismutase SOD3 and ATP7A in endothelial dysfunction in type 1 diabetes mellitus. Type 1 diabetes mellitus-induced endothelial dysfunction and decrease of SOD3 activity are rescued in transgenic mice overexpressing the enzyme ATP7A, a copper transporter. Copper transporter ATP7A protein expression is significantly reduced in blood vessels from type 1 diabetes mellitus mice in part due to the insulin deficiency but not high glucose. Transgenic mice overexpressing ATP7A restore type 1 diabetes mellitus-induced impaired SOD3 activity and endothelial function by reducing superoxide levels) [Sudhahar 2013]; physiological function (the enzyme ATP7A plays a critical role in delivering cofactor copper to extracellular superoxide dismutase SOD3 for its full activation) [Sudhahar 2013]; physiological function (ATP7A protein is markedly downregulated in vessels isolated from high-fat diet-induced or db/db type 2 diabetes mellitus mice. Downregulation of ATP7A in type 2 diabetes mellitus mice vessels is restored by constitutive active Akt or in protein-tyrosine phosphatase 1B-deficient type 2 diabetes mellitus mice. Insulin stimulates Akt2 binding to ATP7A to induce phosphorylation at residues Ser1424/1463/1466. Superoxide dismutase SOD3 activity is reduced in Akt2-/- vessels or vascular smooth muscle cells, which is rescued by ATP7A overexpression) [Sudhahar 2018]; physiological function (transporter ATP7B maintains a Cu gradient along the duodenal crypt-villus axis and buffers Cu levels in the cytosol of enterocytes, mediated by rapid Cu-dependent enlargement of ATP7B-containing vesicles and increased levels of ATP7B. Intestines of Atp7b-/- mice show reduced Cu storage pools in intestine, Cu depletion, accumulation of triglyceride-filled vesicles in enterocytes, mislocalization of apolipoprotein B, and loss of chylomicrons) [Pierson 2018]; physiological function (in mice, in which the Atp7a gene is specifically deleted in cells of the myeloid lineage, including macrophages, primary macrophages isolated exhibit decreased copper transport into phagosomal compartments and a reduced ability to kill Salmonella enterica serovar Typhimurium compared to wild-type mice. The mutant mice are also more susceptible to systemic infection by Salmonella typhimurium than wild-type mice. Deletion of the Salmonella typhimurium copper exporters, CopA and GolT decreases infection in wild-type mice but not in the mutant mice) [Ladomersky 2017]
Function in Mus musculus: physiological function (deletion of isoform ATP7A in H-RAS transformed tumorigenic mouse embryonic markedly suppresses tumorigenesis relative to wild type parental cells, associated with hyperaccumulation of copper and sensitivity to reactive oxygen species and hypoxia. Tumor grafts lacking ATP7A are markedly more sensitive to cisplatin chemotherapy compared to ATP7A-expressing control tumors) [Zhu 2017]; physiological function (the enzyme is crucial for maintaining Cu homeostasis. The efficient hepatobiliary excretion of CuS nanoparticles is attributed to the participation of Cu-transporting ATPase ATP7B. Due to slow release of Cu ions from the endocytosed CuS nanoparticles, ATP7B traverses the endolysosomal compartment to chelate intravesicular Cu, regulating both ionic and particulate Cu excretion into bile canaliculi) [Wang 2019]
Expression in Mus musculus: down-regulated (copper transporter ATP7A protein expression is significantly reduced in blood vessels from type 1 diabetes mellitus mice) [Sudhahar 2013]; up-regulated (insulin treatment, but not high glucose, increases enzyme ATP7A expression in vascular smooth muscles cells) [Sudhahar 2013]
Localisation in Mus musculus: membrane [Sudhahar 2013]; Golgi apparatus (a second di-leucine motif in the carboxy tail of ATP7A (1459LL) is essential for steady-state localization in the trans-Golgi network by functioning in endosome-to-trans-Golgi network trafficking. Multiple di-leucine signals are required for recycling ATP7A from the plasma membrane to the trans-Golgi network) [Zhu 2016]; plasma membrane [Wang 2019]
Source tissue in Mus musculus: aorta [Sudhahar 2013]; blood vessel [Sudhahar 2013]; endothelium [Sudhahar 2013]; vascular smooth muscle cell [Sudhahar 2018]; enterocyte [Pierson 2018]; intestine [Pierson 2018]; embryonic fibroblast [Zhu 2017]; hepatocyte [Wang 2019]
Cloning in Mus musculus: enzyme overexpression in transgenic mmice [Sudhahar 2013]; expression in Escherichia coli. The use of DNA synthesis to generate silent mutations across the majority of both mouse and human ATP7A open reading frames is sufficient to stabilize the genes in high-copy plasmids [Zhu 2016]
Application in Mus musculus: medicine (ATP7A protein is markedly downregulated in vessels isolated from high-fat diet-induced or db/db type 2 diabetes mellitus mice. Downregulation of ATP7A in type 2 diabetes mellitus mice vessels is restored by constitutive active Akt or in protein-tyrosine phosphatase 1B-deficient type 2 diabetes mellitus mice. Insulin stimulates Akt2 binding to ATP7A to induce phosphorylation at residues Ser1424/1463/1466. Superoxide dismutase SOD3 activity is reduced in Akt2-/- vessels or vascular smooth muscle cells, which is rescued by ATP7A overexpression) [Sudhahar 2018]; medicine (deletion of isoform ATP7A in H-RAS transformed tumorigenic mouse embryonic markedly suppresses tumorigenesis relative to wild type parental cells, associated with hyperaccumulation of copper and sensitivity to reactive oxygen species and hypoxia. Tumor grafts lacking ATP7A are markedly more sensitive to cisplatin chemotherapy compared to ATP7A-expressing control tumors) [Zhu 2017]; medicine (metallic gold nanoparticles have great potential for a wide variety of biomedical applications. Yet, slow clearance of Au nanoparticles significantly hinders their clinical translation. Copper sulfide facilitates hepatobiliary clearance of gold nanoparticles through the copper-transporting ATPase ATP7B. The CuS-Au conjugation approach provides a feasible strategy to enhance the hepatobiliary clearance of Au nanoparticles that may be applicable to various structures) [Wang 2019]
Natural substrates and products in Thermotoga maritima: ATP + H2O + Cu+[side 1] -> ADP + phosphate + Cu+[side 2] [Hatori 2007, Hatori 2008]; the enzyme also shows Ag+-dependent ATPase activity [Hatori 2007]
Metals and ions in Thermotoga maritima: Cu+ (100% activity at 0.02 mM Cu+) [Hatori 2007]; Mg2+ (100% activity at 1 mM Mg2+) [Hatori 2007]; Cu+ (Cu+ binding to the N-metal binding domain is required to produce an active conformation of the enzyme, whereby additional Cu+ bound to an alternate (transmembrane transport) site initiates faster cycles) [Hatori 2008]
Inhibitors (-) in Thermotoga maritima: C12E8 [Hatori 2007]; ATPase activity os almost completely suppressed by incubating CopA (1 mg/ml or 0.00633 mM) for 1 h in a solution containing 1 mM MgCl2, 0.1 mM AlCl3, 2 mM potassium fluoride in the presence of either 0.02 mM Cu+,1 mM ADP, and 0.02mM Cu+, or 0.5 mM bathocuproine disulfonate [Hatori 2007]; N,N-Dimethyldodecylamine-N-oxide [Hatori 2007]; n-octyl beta-D-glucopyranoside [Hatori 2007]
KM in Thermotoga maritima: 0.0031 mM for Cu+[side 1] (at pH 6.0 and 60°C) [Hatori 2007]
Localisation in Thermotoga maritima: microsome [Hatori 2007]
Post-translational modification in Thermotoga maritima: phosphoprotein [Hatori 2008]
Variants in Thermotoga maritima: H479Q (the mutant is unable to utilize ATP, whereas phosphorylation by phosphate is retained) [Hatori 2008]
Subunits in Thermotoga maritima: x * 83300, SELDI-TOF mass spectrometry [Hatori 2007]; x * 83400, calculated from amino acid sequence [Hatori 2007]
Molecular weight in Thermotoga maritima: 83300 Da (x * 83300, SELDI-TOF mass spectrometry) [Hatori 2007]
pH optimum in Thermotoga maritima: 6 [Hatori 2008]
Temperature optimum in Thermotoga maritima: 60 °C (Cu+-ATPase activity reaches the maximum at 60°C and is 4.4% of the maximum at 30°C) [Hatori 2007]; 60 °C [Hatori 2008]
Cloning in Thermotoga maritima: expressed in Escherichia coli DH5alpha cells [Hatori 2007]; expressed in Escherichia coli [Hatori 2008]
Purification in Thermotoga maritima: Co2+ metal affinity resin column chromatography, and gel filtration [Hatori 2007]
Natural substrates and products in Aquifex aeolicus: ATP + H2O + Cu+[side 1] -> ADP + phosphate + Cu+[side 2] [Chintalapati 2008]
Metals and ions in Aquifex aeolicus: Ag+ (isoform CtrA2 and CtrA3 are activated by Ag+ (with Ag+ being twice as effective as Cu+ in case of isoform CtrA2)) [Chintalapati 2008]; Cu+ (isoform CtrA2 is activated by Cu+) [Chintalapati 2008]; Cu2+ (isoform CtrA3 is activated by Cu2+) [Chintalapati 2008]; not activated by Zn2+, Ni2+, Mg2+ or Co2+ [Chintalapati 2008]
Activators (+) in Aquifex aeolicus: L-cysteine (isoform CtrA2 shows highest activity at 20 mM L-cysteine, isoform CtrA3 shows highest activity at 15 mM L-cysteine) [Chintalapati 2008]; isoform CtrA2 is activated without added lipid, whereas the activity of isoform CtrA3 depended on the addition of extraneous lipid. Escherichia coli polar lipids, soybean phosphatidyl choline, synthetic 1,2-dipalmitoyl-sn-glycero-3-phosphocholine and a total extract of Aquifex aeolicus lipids all have roughly the same effect [Chintalapati 2008]; NaCl (highest activity at about 400 mM NaCl) [Chintalapati 2008]
Function in Aquifex aeolicus: physiological function (isoform CtrA2 presumably transports reduced Cu+, while isoform CtrA3 presumably transports the oxidized Cu+) [Chintalapati 2008]
Subunits in Aquifex aeolicus: x * 78000, isoform CtrA3, SDS-PAGE [Chintalapati 2008]; x * 80000, isoform CtrA2, SDS-PAGE [Chintalapati 2008]
Molecular weight in Aquifex aeolicus: 78000 Da (x * 78000, isoform CtrA3, SDS-PAGE) [Chintalapati 2008]; 80000 Da (x * 80000, isoform CtrA2, SDS-PAGE) [Chintalapati 2008]
pH optimum in Aquifex aeolicus: 7 [Chintalapati 2008]
Temperature optimum in Aquifex aeolicus: 75 °C [Chintalapati 2008]
Cloning in Aquifex aeolicus: expressed in Escherichia coli BL21(DE3) cells [Chintalapati 2008]
Purification in Aquifex aeolicus: Ni2+-NTA column chromatography [Chintalapati 2008]
Natural substrates and products in Saccharolobus solfataricus: ATP + H2O + Cu+[side 1] -> ADP + phosphate + Cu+[side 2] [Völlmecke 2012]
Metals and ions in Saccharolobus solfataricus: Mg2+ (required) [Völlmecke 2012]
Function in Saccharolobus solfataricus: evolution (the enzyme belongs to the PIB-ATPase family, phylogenetic analysis and tree) [Völlmecke 2012]; physiological function (CopA is an effective copper pump at low and high copper concentrations. The enzyme is not a strict prerequisite to the biosynthesis of the copper protein cytochrome oxidase. CopA and CopB act as resistance factors to copper ions at overlapping concentrations, both ATPases are involved in resistance to silver) [Völlmecke 2012]; physiological function (CopB is a low-affinity copper export ATPase, which is only relevant if the media copper concentration is exceedingly high. The enzyme is not a strict prerequisite to the biosynthesis of the copper protein cytochrome oxidase. CopA and CopB act as resistance factors to copper ions at overlapping concentrations, both ATPases are involved in resistance to silver) [Völlmecke 2012]; physiological function (the constitutive expression of copTA probably provides a constant and low level supply of the protein CopT and the Cu+-exporting ATPase CopA that maintain homeostasis, allowing the cell to adjust to small fluctuations in copper levels under normal condition) [Villafane 2009]
Expression in Saccharolobus solfataricus: up-regulated (an increase in the external copper concentration induces the enzyme) [Völlmecke 2012]; up-regulated (Sulfolobus responds to exposure to a sublethal copper excess by the transient active transcription of the copA gene. The copA transcript reaches a peak 1 h after treatment, corresponding to approximately 35fold the uninduced level. Thereafter, the transcript level decreases until a steady-state level of 2-3fold induction is reached in the following 16 h. In cells cultured for several generations in the presence of 0.75 mM copper, the amount of copA transcript is maintained at 2-3fold the uninduced level, indicating that its rate of expression is maintained constant during longterm exposures, provided the concentration of copper do not change) [Villafane 2009]; up-regulated (the copA gene is expressed at basal levels in untreated cells of both strain PBL2025 and strain PBL2050. After copper stress, the level of copA transcript increases approximately 30fold. The gene Sso2652 (copR) of the Sulfolobus solfataricus genome encodes a transcriptional activator of the copper-transporting ATPase CopA gene. The CopR protein is a copper-responsive regulators) [Villafane 2011]
Localisation in Saccharolobus solfataricus: membrane (an integral membrane protein of cytoplasmic membranes) [Völlmecke 2012]
Variants in Saccharolobus solfataricus: disruption of gene copA via allelic replacement does not affect the sensitivity of Sulfolobus solfataricus to reactive oxygen species [Völlmecke 2012]; disruption of gene copB via allelic replacement does not affect the sensitivity of Sulfolobus solfataricus to reactive oxygen species [Völlmecke 2012]
Cloning in Saccharolobus solfataricus: gene copA, phylogenetic analysis and sequence comparisons, recombinant expression of Sulfolobus solfataricus CopA in Escherichia coli strain DC194, deficient in the PIB-type copper export ATPase copA, yielding poor or partial complementation [Völlmecke 2012]; gene copB, phylogenetic analysis and sequence comparisons, recombinant expression of Sulfolobus solfataricus CopB in Escherichia coli strain DC194, deficient in the PIB-type copper export ATPase copA, yielding poor or partial complementation [Völlmecke 2012]
Natural substrates and products in Bacillus subtilis: ATP + H2O + Cu+[side 1] -> ADP + phosphate + Cu+[side 2] [Zhou 2012]
Substrates and products in Bacillus subtilis: the soluble domain of BsCopA has the same beta-alpha-beta-beta-alpha-beta structure as all proteins involved in the copper transport characterized so far [Banci 2002]
Function in Bacillus subtilis: the enzyme CopA contains two N-terminal soluble domains, CopAa and CopAb, connected by a short linker, both domains are able to bind Cu(I) extremely tightly. Isolated N-terminal soluble domains CopAa and CopAb bind Cu(I) with an extremely high affinity and remain as a monomers up to a level of 1 Cu(I) per protein. Above this level, they undergo dimerization. The Cu(I)-binding properties of CopAb are very similar to those of the two-domain protein CopAab, indicating that this domain plays a dominant role in determining the binding properties of CopAab. The MTCAAC Cu(I)-binding motif of each domain is located at opposite ends of the protein molecule, ruling out the possibility of intra protein, inter-domain Cu(I)-binding, proposed model of Cu(I)-binding to CopAb and the resulting association state changes, overview. CopAb in isolation does not undergo Cu(I)-mediated unfolding, the unfolding of CopAab at high levels of Cu(I) is due to the instability of the CopAa domain and the remaining secondary structure observed at high Cu(I) levels in CopAab is due to the stable CopAb domain [Zhou 2012]; physiological function (the P-type ATPase CopA plays a major role in the resistance of the cell to copper. The N-terminal domains of Cu(I)-transporting P-type ATPases interact with other domains of the transporter, thereby regulating transport activity) [Zhou 2012]
Subunits in Bacillus subtilis: x * 8256.44, recombinant N-terminal domain CopAb, mass spectrometry, x * 8258.17, N-terminal domain CopAb, sequence calculation [Zhou 2012]
Crystal structure in Bacillus subtilis: structure determination of the 73-147 domain in the 1-151 construct, in the apo state through 1H, 15N and 13C NMR spectroscopies, the structure of the Cu(I)-loaded 73-147 domain has been also determined in the construct 73-151 [Banci 2002]
Cloning in Bacillus subtilis: the N-terminal region of BsCopA contains two domains constituted by amino acid residues 1 to 72 and 73 to 147, which are expressed both separately and together, in both cases only the 73-147 domain is folded and is stable both in the copper(I)-free and in the copper(I)-bound forms [Banci 2002]; gene copAab, expression of full-length enzyme and N-terminal domains CopAa and CopAb in Escherichia coli strain BL21(DE3) [Zhou 2012]
Purification in Bacillus subtilis: gene copAab, recombinant full-length enzyme and N-terminal domains CopAa and CopAb from Escherichia coli strain BL21(DE3) by anion exchange chromatography, ultrafiltration, and gel filtration [Zhou 2012]
Natural substrates and products in Plasmodium berghei: ATP + H2O + Cu+[side 1] -> ADP + phosphate + Cu+[side 2] [Kenthirapalan 2014]
Metals and ions in Plasmodium berghei: Mg2+ (required) [Kenthirapalan 2014]
Function in Plasmodium berghei: evolution (an evolutionarily highly conserved, copper-transporting P-type ATPase in the murine malaria model parasite Plasmodium berghei) [Kenthirapalan 2014]; malfunction (a loss-of-function mutant line shows no apparent defect in in vivo blood stage growth. But parasite transmission through the mosquito vector is severely affected, although not entirely abolished. Male and female gametocytes are abundant in cutp? parasites, but activation of male microgametes and exflagellation are strongly impaired. This specific defect can be mimicked by addition of the copper chelator neocuproine to wild-type gametocytes. Female fertility is also severely abrogated. Targeted deletion of CuTP does not affect asexual blood stage growth in mice) [Kenthirapalan 2014]; physiological function (the enzyme is involved in homeostasis of the trace element copper, that is essential to all eukaryotic life. Copper serves as a cofactor in metalloenzymes and catalyses electron transfer reactions as well as the generation of potentially toxic reactive oxygen species. A healthy copper homeostasis is critical to malaria parasite fertility of both genders of gametocyte and to transmission to the mosquito vector, Anopheles stephensi) [Kenthirapalan 2014]
Localisation in Plasmodium berghei: intracellular [Kenthirapalan 2014]; vesicle (enzyme CuTP is predominantly located in vesicular bodies of the parasite) [Kenthirapalan 2014]
Source tissue in Plasmodium berghei: CuTP is expressed in all Plasmodium life cycle stages, including intracellular asexual and sexual blood stages, and extracellular ookinetes and salivary gland sporozoites, and localizes to vesicle-like structures [Kenthirapalan 2014]
Variants in Plasmodium berghei: generation of a Plasmodium berghei loss-of-function mutant line, phenotype, detailed overview [Kenthirapalan 2014]
Cloning in Plasmodium berghei: gene cutP [Kenthirapalan 2014]
Activators (+) in Legionella pneumophila subsp. pneumophila: cardiolipin (the hydrolytic activity of CopA is stimulated by phosphoholipid cardiolipin and to some extent by phosphatidylglycerol. The amphipathic platform helix MBC of CopA shows a significant preference for interaction with cardiolipin) [Autzen 2018]; phosphatidylglycerol (the hydrolytic activity of CopA is stimulated by phosphoholipid cardiolipin and to some extent by phosphatidylglycerol) [Autzen 2018]
Variants in Legionella pneumophila subsp. pneumophila: D426N (inactive) [Gronberg 2016]; K135E/R136E (almost complete loss of activity) [Gronberg 2016]; K135S (significant reduction of activity) [Gronberg 2016]; K135S/K142S (almost complete loss of activity) [Gronberg 2016]; K142S (significant reduction of activity) [Gronberg 2016]; R136S (significant reduction of activity) [Gronberg 2016]
Crystal structure in Legionella pneumophila subsp. pneumophila: structural modeling. The ion-entry path involves one transient Met148-Cys382 ion-binding site and one intramembranous site formed by trigonal coordination to Cys384, Asn689, and Met717. The protein anchors predominantly in the cytoplasmic leaflet with exposed positive charges on the putative MB docking platform [Gronberg 2016]
Cloning in Legionella pneumophila subsp. pneumophila: expression in Escherichia coli [Autzen 2018]
Natural substrates and products in Pseudomonas aeruginosa: ATP + H2O + Cu+[side 1] -> ADP + phosphate + Cu+[side 2] [Gonzalez-Guerrero 2010]
Function in Pseudomonas aeruginosa: malfunction (mutation of isoform CopA2 has no effect on Cu toxicity nor intracellular Cu levels but it leads to higher H2O2 sensitivity and reduced cytochrome oxidase activity) [Gonzalez-Guerrero 2010]; physiological function (Isoforms CopA1 and CopA2 catalyse cytoplasmic Cu+ efflux into the periplasm. Isoforms CopA1 and CopA2 are essential for virulence. Isoform CopA1 maintains the cellular Cu quota and provides tolerance to this metal) [Gonzalez-Guerrero 2010]
Localisation in Pseudomonas aeruginosa: membrane [Gonzalez-Guerrero 2010]
Post-translational modification in Pseudomonas aeruginosa: phosphoprotein [Gonzalez-Guerrero 2010]
Cloning in Pseudomonas aeruginosa: expressed in Escherichia coli DC194 cells [Gonzalez-Guerrero 2010]
Natural substrates and products in Amanita strobiliformis: ATP + H2O + Ag+[side 1] -> ADP + phosphate + Ag+[side 2] [Benes 2018]
Substrates and products in Amanita strobiliformis: ATP + H2O + Cu+[side 1] -> ADP + phosphate + Cu+[side 2] [Benes 2018]
Function in Amanita strobiliformis: physiological function (the enzyme supports the detoxification of Ag and Cu, which is, besides efficient transport, the prerequisite for (hyper)accumulation) [Benes 2018]; physiological function (the enzyme is involved in the delivery of physiological Cu into organelles of endomembrane system for the biosynthesis of Cu-dependent proteins) [Benes 2018]
Variants in Amanita strobiliformis: D555A (AsCCC2D555A cells show full growth on the YPEG medium supplemented with 1 mM Cu2+) [Benes 2018]
Cloning in Amanita strobiliformis: expression in Saccharomyces cerevisiae [Benes 2018]
Substrates and products in Enterococcus hirae: ATP + H2O + Cu+[side 1] -> ADP + phosphate + Cu+[side 2] [Petrov 2018]
Inhibitors (-) in Enterococcus hirae: xenon (inhibits CopB copper ATPase both when reconstituted into proteoliposomes and in a solubilized state) [Petrov 2018]
Specific activity in Enterococcus hirae: 0.155 µmol/min/mg (solubilized enzyme, presence of xenon, pH 6.5, 37°C) [Petrov 2018]; 0.266 µmol/min/mg (solubilized enzyme, presence of phospholipids and xenon, pH 6.5, 37°C) [Petrov 2018]; 0.339 µmol/min/mg (reconstituted enzyme, presence of xenon, pH 6.5, 37°C) [Petrov 2018]; 0.541 µmol/min/mg (reconstituted enzyme, pH 6.5, 37°C) [Petrov 2018]; 0.976 µmol/min/mg (solubilized enzyme, pH 6.5, 37°C) [Petrov 2018]; 1.046 µmol/min/mg (solubilized enzyme, presence of phospholipids, pH 6.5, 37°C) [Petrov 2018]
Function in Rattus norvegicus: physiological function (ATP7A interacts with IQGAP1, a Rac1 and receptor tyrosine kinase binding scaffolding protein. In cultured rat aortic smooth muscle cells, PDGF stimulation rapidly promotes ATP7A association with IQGAP1 and Rac1 and their translocation to the lipid rafts and leading edge. ATP7A directly binds to NH2-terminal domain of IQGAP1. Both ATP7A or IQGAP1 depletion using siRNA significantly inhibits PDGF-induced vascular smooth muscle cell migration without additive effects) [Ashino 2018]; physiological function (Fe uptake and efflux are impaired by Atp7a silencing. Expression of the iron importer Dmt1, apical membrane ferrireductase Dcytb and iron exporter Fpn1 are decreased in Atp7a knockdown cells. Cell-surface ferrireductase activity increases about 5fold in Atp7a knockdown cells despite decreased Dcytb mRNA expression. Increased expression of iron oxidase hephaestin is associated with increased ferroxidase activity in knockdown cells) [Ha 2016]
Source tissue in Rattus norvegicus: aorta [Ashino 2018]; vascular smooth muscle cell [Ashino 2018]; IEC-6 cell [Ha 2016]

Enzyme: EC 7.2.2.8: P-type Cu+ transporter.
Protein in Mus musculus: Atp7a (Q64430) [Sudhahar 2013, Sudhahar 2018, Ladomersky 2017, Zhu 2017, Zhu 2016]; Atp7b (Q64446) [Pierson 2018, Wang 2019]
Names used in Mus musculus: ATP7A [Sudhahar 2013]; copper transporter [Sudhahar 2013]; ATP7B [Wang 2019]; Cu-transporting P-type ATPase [Wang 2019]
Protein in Thermotoga maritima: TM_0317 (Q9WYF3) [Hatori 2007]; studied in [Hatori 2008]
Names used in Thermotoga maritima: CopA [Hatori 2007, Hatori 2008]; Cu+-ATPase [Hatori 2007]; TM0317 [Hatori 2007]; copper ATPase [Hatori 2008]
Protein in Aquifex aeolicus: studied in [Chintalapati 2008]
Names used in Aquifex aeolicus: copper-transporting P-type-ATPase [Chintalapati 2008]; CtrA2 (isoform) [Chintalapati 2008]; CtrA3 (isoform) [Chintalapati 2008]
Protein in Saccharolobus solfataricus: copA (B2CQV8) (gene copB; copA (B2CQV8): gene copA) [Völlmecke 2012]; copA (B2CQV8) [Villafane 2009, Villafane 2011]
Names used in Saccharolobus solfataricus: CopA [Völlmecke 2012, Villafane 2009, Villafane 2011]; CopB [Völlmecke 2012]; Cu(I)-transporting ATPase [Villafane 2011]
Protein in Bacillus subtilis: copA (O32220) [Banci 2002, Zhou 2012]
Names used in Bacillus subtilis: BsCopA [Banci 2002]; CopA [Banci 2002, Zhou 2012]; Cu(I)-detoxifying P-type ATPase [Zhou 2012]; Cu(I)-transporting P-type ATPase [Zhou 2012]
Protein in Plasmodium berghei: gene cutP [Kenthirapalan 2014]
Names used in Plasmodium berghei: copper-transporting ATPase [Kenthirapalan 2014]; copper-transporting P-type ATPase [Kenthirapalan 2014]; CuTP [Kenthirapalan 2014]
Protein in Legionella pneumophila subsp. pneumophila: copA (Q5ZWR1) [Autzen 2018, Gronberg 2016]
Names used in Legionella pneumophila subsp. pneumophila: CopA [Autzen 2018]; copper-exporting P-type ATPase [Gronberg 2016]
Protein in Pseudomonas aeruginosa: studied in [Gonzalez-Guerrero 2010]
Names used in Pseudomonas aeruginosa: CopA1 (isoform) [Gonzalez-Guerrero 2010]; CopA2 (isoform) [Gonzalez-Guerrero 2010]; Cu+-ATPase [Gonzalez-Guerrero 2010]
Protein in Amanita strobiliformis: A0A2S1JL61, A0A2S1JL48 (A0A2S1JL61: cf. EC 7.2.2.15; A0A2S1JL48: cf. EC 7.2.2.15) [Benes 2018]
Names used in Amanita strobiliformis: AsCCC2 [Benes 2018]; AsCRD1 [Benes 2018]; P1B-1-ATPase [Benes 2018]
Protein in Enterococcus hirae: copB (P05425) (isoform CopB) [Petrov 2018]
Protein in Rattus norvegicus: Atp7a (P70705) [Ashino 2018]; Atp7a (D1MCF1) [Ha 2016]
Names used in Rattus norvegicus: ATP7A [Ashino 2018, Ha 2016]

References:
[Hatori 2007] Hatori, Y.; Majima, E.; Tsuda, T.; Toyoshima, C. Domain organization and movements in heavy metal ion pumps: papain digestion of CopA, a Cu+-transporting ATPase (2007), J. Biol. Chem., 282, 25213-25221.
[Chintalapati 2008] Chintalapati, S.; Al Kurdi, R.; van Scheltinga, A.C.; Kuehlbrandt, W. Membrane structure of CtrA3, a copper-transporting P-type-ATPase from Aquifex aeolicus (2008), J. Mol. Biol., 378, 581-595.
[Hatori 2008] Hatori, Y.; Hirata, A.; Toyoshima, C.; Lewis, D.; Pilankatta, R.; Inesi, G. Intermediate phosphorylation reactions in the mechanism of ATP utilization by the copper ATPase (CopA) of Thermotoga maritima (2008), J. Biol. Chem., 283, 22541-22549.
[Völlmecke 2012] Völlmecke, C.; Drees, S.L.; Reimann, J.; Albers, S.V.; Lübben, M. The ATPases CopA and CopB both contribute to copper resistance of the thermoacidophilic archaeon Sulfolobus solfataricus (2012), Microbiology, 158, 1622-1633.
[Villafane 2009] Villafane, A.A.; Voskoboynik, Y.; Cuebas, M.; Ruhl, I.; Bini, E. Response to excess copper in the hyperthermophile Sulfolobus solfataricus strain 98/2 (2009), Biochem. Biophys. Res. Commun., 385, 67-71.
[Banci 2002] Banci, L.; Bertini, I.; Ciofi-Baffoni, S.; D'Onofrio, M.; Gonnelli, L.; Marhuenda-Egea, F.C.; Ruiz-Duenas, F.J. Solution structure of the N-terminal domain of a potential copper-translocating P-type ATPase from Bacillus subtilis in the apo and Cu(I) loaded states (2002), J. Mol. Biol., 317, 415-429.
[Villafane 2011] Villafane, A.; Voskoboynik, Y.; Ruhl, I.; Sannino, D.; Maezato, Y.; Blum, P.; Bini, E. CopR of Sulfolobus solfataricus represents a novel class of archaeal-specific copper-responsive activators of transcription (2011), Microbiology, 157, 2808-2817.
[Gonzalez-Guerrero 2010] Gonzalez-Guerrero, M.; Raimunda, D.; Cheng, X.; Argueello, J.M. Distinct functional roles of homologous Cu+ efflux ATPases in Pseudomonas aeruginosa (2010), Mol. Microbiol., 78, 1246-1258.
[Zhou 2012] Zhou, L.; Singleton, C.; Le Brun, N.E. CopAb, the second N-terminal soluble domain of Bacillus subtilis CopA, dominates the Cu(I)-binding properties of CopAab (2012), Dalton Trans., 41, 5939-5948.
[Sudhahar 2013] Sudhahar, V.; Urao, N.; Oshikawa, J.; McKinney, R.D.; Llanos, R.M.; Mercer, J.F.; Ushio-Fukai, M.; Fukai, T. Copper transporter ATP7A protects against endothelial dysfunction in type 1 diabetic mice by regulating extracellular superoxide dismutase (2013), Diabetes, 62, 3839-3850.
[Kenthirapalan 2014] Kenthirapalan, S.; Waters, A.P.; Matuschewski, K.; Kooij, T.W. Copper-transporting ATPase is important for malaria parasite fertility (2014), Mol. Microbiol., 91, 315-325.
[Ashino 2018] Ashino, T.; Kohno, T.; Sudhahar, V.; Ash, D.; Ushio-Fukai, M.; Fukai, T. Copper transporter ATP7A interacts with IQGAP1, a Rac1 binding scaffold protein role in PDGF-induced VSMC migration and vascular remodeling (2018), Am. J. Physiol. Cell Physiol., 315, C850-C862 .
[Sudhahar 2018] Sudhahar, V.; Okur, M.N.; Bagi, Z.; OBryan, J.P.; Hay, N.; Makino, A.; Patel, V.S.; Phillips, S.A.; Stepp, D.; Ushio-Fukai, M.; Fukai, T. Akt2 (protein kinase B beta) stabilizes ATP7A, a copper transporter for extracellular superoxide dismutase, in vascular smooth muscle novel mechanism to limit endothelial dysfunction in type 2 diabetes mellitus (2018), Arterioscler. Thromb. Vasc. Biol., 38, 529-541 .
[Autzen 2018] Autzen, H.E.; Koldso, H.; Stansfeld, P.J.; Gourdon, P.; Sansom, M.S.P.; Nissen, P. Interactions of a bacterial Cu(I)-ATPase with a complex lipid environment (2018), Biochemistry, 57, 4063-4073 .
[Gronberg 2016] Gronberg, C.; Sitsel, O.; Lindahl, E.; Gourdon, P.; Andersson, M. Membrane anchoring and ion-entry dynamics in P-type ATPase copper transport (2016), Biophys. J., 111, 2417-2429 .
[Pierson 2018] Pierson, H.; Muchenditsi, A.; Kim, B.E.; Ralle, M.; Zachos, N.; Huster, D.; Lutsenko, S. The function of ATPase copper transporter ATP7B in intestine (2018), Gastroenterology, 154, 168-180.e5 .
[Ladomersky 2017] Ladomersky, E.; Khan, A.; Shanbhag, V.; Cavet, J.; Chan, J.; Weisman, G.; Petris, M. Host and pathogen copper-transporting P-type ATPases function antagonistically during Salmonella infection (2017), Infect. Immun., 85, e00351-17 .
[Zhu 2017] Zhu, S.; Shanbhag, V.; Wang, Y.; Lee, J.; Petris, M. A role for the ATP7A copper transporter in tumorigenesis and cisplatin resistance (2017), J. Cancer, 8, 1952-1958 .
[Ha 2016] Ha, J.H.; Doguer, C.; Collins, J.F. Knockdown of copper-transporting ATPase 1 (Atp7a) impairs iron flux in fully-differentiated rat (IEC-6) and human (Caco-2) intestinal epithelial cells (2016), Metallomics, 8, 963-972 .
[Zhu 2016] Zhu, S.; Shanbhag, V.; Hodgkinson, V.L.; Petris, M.J. Multiple di-leucines in the ATP7A copper transporter are required for retrograde trafficking to the trans-Golgi network (2016), Metallomics, 8, 993-1001 .
[Petrov 2018] Petrov, E.; Menon, G.; Rohde, P.; Battle, A.; Martinac, B.; Solioz, M. Xenon-inhibition of the MscL mechanosensitive channel and the CopB copper ATPase under different conditions suggests direct effects on these proteins (2018), PLoS ONE, 13, e0198110 .
[Wang 2019] Wang, X.; Guo, L.; Zhang, S.; Chen, Y.; Chen, Y.T.; Zheng, B.; Sun, J.; Qian, Y.; Chen, Y.; Yan, B.; Lu, W. Copper sulfide facilitates hepatobiliary clearance of gold nanoparticles through the copper-transporting ATPase ATP7B (2019), ACS nano, 13, 5720-5730.
[Benes 2018] Benes, V.; Leonhardt, T.; Sacky, J.; Kotrba, P. Two P1B-1-ATPases of Amanita strobiliformis with distinct properties in Cu/Ag transport (2018), Front. Microbiol., 9, 747.